MNXR145695: magnesium-protoporphyrin-IX 13-monomethyl ester,NADPH oxygen oxidoreductase (hydroxylating)

Reaction: NADP(+) (MNXM5) + Mg-13(1)-hydroxyprotoporphyrin 13-monomethyl ester (MNXM60922) + H2O (WATER) = O2 (MNXM735438) + NADPH (MNXM738702) + Magnesium protoporphyrin monomethyl ester (MNXM741292)
Not balanced or not checked.
Compounds:
- NADP(+) (MNXM5; chebi:58349), C21H25N7O17P3, charge -3, SMILES NC(=O)C1=CC=C[N+]([C@@H]2O[C@H](COP(=O)([O-])OP(=O)([O-])OC[C@H]3O[C@@H](N4C=NC5=C4N=CN=C5N)[C@H](OP(=O)([O-])[O-])[C@@H]3O)[C@@H](O)[C@H]2O)=C1
- Mg-13(1)-hydroxyprotoporphyrin 13-monomethyl ester (MNXM60922; chebi:60489), C35H33MgN4O5, charge -1, SMILES C=CC1=C(C)C2=CC3=[N+]4C(=CC5=C(C(O)CC(=O)OC)C(C)=C6C=C7C(C=C)=C(C)C8=[N+]7[Mg-2]4(N2C1=C8)N65)C(CCC(=O)[O-])=C3C
- H2O (WATER; mnx:WATER), H2O, charge 0, SMILES [H]O[H]
- O2 (MNXM735438; chebi:15379), O2, charge 0, SMILES O=O
- NADPH (MNXM738702; chebi:57783), C21H26N7O17P3, charge -4, SMILES NC(=O)C1=CN([C@@H]2O[C@H](COP(=O)([O-])OP(=O)([O-])OC[C@H]3O[C@@H](N4C=NC5=C4N=CN=C5N)[C@H](OP(=O)([O-])[O-])[C@@H]3O)[C@@H](O)[C@H]2O)C=CC1
- Magnesium protoporphyrin monomethyl ester (MNXM741292; biggM:mppp9om)
EC numbers: 1.14.13.81 (magnesium-protoporphyrin IX monomethyl ester (oxidative) cyclase)

The same reaction in each source database:
- BiGG MPOMC1 (magnesium-protoporphyrin-IX 13-monomethyl ester,NADPH oxygen oxidoreductase (hydroxylating)): H2O H2O + Nicotinamide adenine dinucleotide phosphate + 13(1)-Hydroxy-magnesium-protoporphyrin IX 13-monomethyl ester = H+ + Nicotinamide adenine dinucleotide phosphate - reduced + O2 O2 + Magnesium protoporphyrin monomethyl ester
